γ-linolenate biosynthesis III (cyanobacteria)

Organisms with evidence: Synechocystis sp. PCC 6803, Limnospira platensis
Source: MetaCyc

Identifier: PWY-7594
Synonyms: γ-linolenate biosynthesis III (cyanobacteria)
Pathway class: γ-Linolenate Biosynthesis
Expected taxonomic range: Cyanobacteriota

Steps:
1. a 1-linoleoyl 2-acyl-sn-glycerol 3-phosphate + oxygen + 2 reduced ferredoxin [iron-sulfur] cluster + 2 H+ => a 1-γ-linolenoyl 2-acyl-sn-glycerol 3-phosphate + 2 H2O + 2 oxidized ferredoxin [iron-sulfur] cluster (EC 1.14.19.46; RXN-16069)
   enzyme: linoleoyl-lipid 6-desaturase [Synechocystis sp. PCC 6803], encoded by desD (sll0262)
   enzyme: linoleoyl-lipid 6-desaturase [Arthrospira platensis], encoded by desD (Q54795); located in inner membrane (sensu Gram-negative Bacteria), thylakoid membrane

Genes (1): desD
